Organism: Candida glabrata (strain ATCC 2001 / BCRC 20586 / JCM 3761 / NBRC 0622 / NRRL Y-65 / CBS 138) (Yeast) (Nakaseomyces glabratus)

Member: Cytochrome c oxidase subunit 1, gene COX1, UniProt Q85QA3, EC 7.1.1.9
  4 Fe(II)-[cytochrome c] + O2 + 8 H(+)(in) => 4 Fe(III)-[cytochrome c] + 2 H2O + 4 H(+)(out) [RHEA:11436]
  Cofactors: heme, Cu cation
  Location: Mitochondrion inner membrane; Multi-pass membrane protein
  Function: Component of the cytochrome c oxidase, the last enzyme in the mitochondrial electron transport chain which drives oxidative phosphorylation. The respiratory chain contains 3 multisubunit complexes succinate dehydrogenase (complex II, CII), ubiquinol-cytochrome c oxidoreductase (cytochrome b-c1 complex, complex III, CIII) and cytochrome c oxidase (complex IV, CIV), that cooperate to transfer electrons derived from NADH and succinate to molecular oxygen, creating an electrochemical gradient over the inner membrane that drives transmembrane transport and the ATP synthase. Cytochrome c oxidase is the component of the respiratory chain that catalyzes the reduction of oxygen to water. Electrons originating from reduced cytochrome c in the intermembrane space (IMS) are transferred via the dinuclear copper A center (CU(A)) of subunit 2 and heme A of subunit 1 to the active site in subunit 1, a binuclear center (BNC) formed by heme A3 and copper B (CU(B)). The BNC reduces molecular oxygen to 2 water molecules using 4 electrons from cytochrome c in the IMS and 4 protons from the mitochondrial matrix.
  Evidence for the pathway: by similarity
Member: Cytochrome c oxidase subunit 9, mitochondrial, gene COX9 (CAGL0D00748g), UniProt Q6FWE8
  Location: Mitochondrion inner membrane; Single-pass membrane protein
  Function: Component of the cytochrome c oxidase, the last enzyme in the mitochondrial electron transport chain which drives oxidative phosphorylation. The respiratory chain contains 3 multisubunit complexes succinate dehydrogenase (complex II, CII), ubiquinol-cytochrome c oxidoreductase (cytochrome b-c1 complex, complex III, CIII) and cytochrome c oxidase (complex IV, CIV), that cooperate to transfer electrons derived from NADH and succinate to molecular oxygen, creating an electrochemical gradient over the inner membrane that drives transmembrane transport and the ATP synthase. Cytochrome c oxidase is the component of the respiratory chain that catalyzes the reduction of oxygen to water. Electrons originating from reduced cytochrome c in the intermembrane space (IMS) are transferred via the dinuclear copper A center (CU(A)) of subunit 2 and heme A of subunit 1 to the active site in subunit 1, a binuclear center (BNC) formed by heme A3 and copper B (CU(B)). The BNC reduces molecular oxygen to 2 water molecules using 4 electrons from cytochrome c in the IMS and 4 protons from the mitochondrial matrix.
  Evidence for the pathway: by similarity

Pathway: oxidative phosphorylation (energy metabolism) in Candida glabrata (strain ATCC 2001 / BCRC 20586 / JCM 3761 / NBRC 0622 / NRRL Y-65 / CBS 138) (Yeast) (Nakaseomyces glabratus).
